The Spider Toxin (STx2) Family (TC 8.B.12)

Transporter Classification Database family. Class 8: Accessory Factors Involved in Transport; subclass 8.B: Ribosomally synthesized protein/peptide toxins/agonists that target channels and carriers. Superfamily: Huwentoxin Superfamily. 6 transport systems.

8.B.12.1.1  The spider toxin Tx2-5 (Matavel et al., 2009).
  Example: Tx2-5 of Phoneutria nigriventer (P29424) [Spiders]
  Protein: O76199 - Delta-ctenitoxin-Pn2c - Phoneutria nigriventer (Brazilian armed spider) (Ctenus nigriventer) - Secreted
  PMIDs: 9839668, 1397265, 19231838, 16278100, 1801316

8.B.12.1.2  Omega-ctenitoxin-Pn4a, CnTx-Pn4a; neurotoxin Tx3-6; α1-β toxin of 90 aas
  Example: Tx3.6 of Phoneutria nigriventer [Animals]

8.B.12.1.3  Hainantoxin XV-2, HnTx-XV-2 of 117 aas.
  Example: HnTx-XV-2 of Haplopelma hainanum [Spiders]
  Protein: D2Y2B8 - Hainantoxin-XV-2 - Cyriopagopus hainanus (Chinese bird spider) (Haplopelma hainanum) - Secreted

8.B.12.1.4  Cystine knot toxin of 114 aas
  Example: Cystine knot toxin of Dolomedes mizhoanus [Spiders]
  Protein: S5MJS8 - Cystine knot toxin - Dolomedes mizhoanus

8.B.12.1.5  Omega-ctenitoxin-Pn4a of 90 aas and 1 TMS. The presence of a 'disulfide through disulfide knot' structurally defines this protein as a knottin. It is a potent blocker of high voltage-activated calcium channels, acting mainly on P/Q-type (Cav2.1/CACNA1A) calcium channels and with a minor effect on L- (Cav1/CACNA1) and N-type (Cav2.2/CACNA1B) calcium channels (Vieira et al. 2005). It blocks glutamate release in synaptic transmission mediated by calcium channels (Vieira et al. 2003). The toxin also inhibits the KCl-induced increase of intrasynaptosomal free calcium (Souza et al. 2008).
  Example: Toxin of Phoneutria nigriventer (Brazilian armed spider)
  Protein: P81792 - Omega-ctenitoxin-Pn4a - Phoneutria nigriventer (Brazilian armed spider) (Ctenus nigriventer) - Secreted

8.B.12.1.6  Spiderine-1a of 166 aas and 1 TMS. It has antimicrobial, insecticidal, cytolytic and cytotoxic activity, and is active against E. coli, E. faecalis, B. subtilis, A. globiformis, P. aeruginosa and S. aureus in submicromolar or low micromolar ranges. It also lyses human erythrocytes and kills HeLA and A549 cells (Vassilevski et al. 2013).
  Example: Spiderine of Oxyopes takobius (Lynx spider) (Oxyopes foliiformis)
  Protein: P86716 - Spiderine-1a - Oxyopes takobius (Lynx spider) (Oxyopes foliiformis) - Secreted
  Structures: 2N85, 2N86